Reaction: an acetyl-[acp domain within a fatty acid synthase] + CoA = a holo-[acyl carrier protein] domain within a fatty acid synthase + acetyl-CoA
Mass and charge balanced.
Compounds:
- an acetyl-[acp domain within a fatty acid synthase] (MNXM1089658; metacycM:Acetyl-TYPE-I-FAS-ACP), C16H27N3O9PS*2, charge -1, SMILES [*]N[C@@H](COP(=O)([O-])OCC(C)(C)[C@@H](O)C(=O)NCCC(=O)NCCSC(C)=O)C([*])=O
- CoA (MNXM727276; chebi:57287), C21H32N7O16P3S, charge -4, SMILES CC(C)(COP(=O)([O-])OP(=O)([O-])OC[C@H]1O[C@@H](N2C=NC3=C2N=CN=C3N)[C@H](O)[C@@H]1OP(=O)([O-])[O-])[C@@H](O)C(=O)NCCC(=O)NCCS
- a holo-[acyl carrier protein] domain within a fatty acid synthase (MNXM1096808; metacycM:Holo-Fatty-Acid-Synthase-ACPs), C14H25N3O8PS*2, charge -1, SMILES [*]N[C@@H](COP(=O)([O-])OCC(C)(C)[C@@H](O)C(=O)NCCC(=O)NCCS)C([*])=O
- acetyl-CoA (MNXM1104266; chebi:57288), C23H34N7O17P3S, charge -4, SMILES CC(=O)SCCNC(=O)CCNC(=O)[C@H](O)C(C)(C)COP(=O)([O-])OP(=O)([O-])OC[C@H]1O[C@@H](N2C=NC3=C2N=CN=C3N)[C@H](O)[C@@H]1OP(=O)([O-])[O-]

The same reaction in each source database:
- MetaCyc: a holo-[acyl carrier protein] domain within a fatty acid synthase + acetyl-CoA => an acetyl-[acp domain within a fatty acid synthase] + coenzyme A

Names: fatty-acid synthase system; fatty-acyl-CoA synthase system
EC numbers: 2.3.1.85 (fatty-acid synthase system); 2.3.1.86 (fatty-acyl-CoA synthase system)
Source identifiers: MetaCyc RXN66-610
MetaNetX MNXR165360
